Propane synthesis derived from a fermentative butanol pathway is enabled by metabolic engineering
PMC4392459

Possible Homo sapiens genes, matched automatically to the figure's text: ADO, HBD, AHR
